Reaction: CO2 + a 3-oxoacyl-[acyl-carrier protein] + ACP = Malonyl-acyl-carrierprotein- + Saturated-Fatty-Acyl-ACPs
Not balanced or not checked.
Compounds:
- CO2 (MNXM13; chebi:16526), CO2, charge 0, SMILES O=C=O
- a 3-oxoacyl-[acyl-carrier protein] (MNXM7099; metacycM:B-KETOACYL-ACP), C18H28N3O10PS*3, charge -1, SMILES [*]CC(=O)CC(=O)SCCNC(=O)CCNC(=O)[C@H](O)C(C)(C)COP(=O)([O-])OC[C@H](N[*])C([*])=O
- ACP (MNXM740696; seedM:cpd11493)
- Malonyl-acyl-carrierprotein- (MNXM731940; seedM:cpd11492)
- Saturated-Fatty-Acyl-ACPs (MNXM739118; seedM:cpd28167), C18H31N3O9PS*3, charge 0, SMILES [*]CCCC(=O)SCCNC(=O)CCNC(=O)[C@H](O)C(C)(C)COP(=O)([O-])OC[C@H]([NH2+][*])C([*])=O

The same reaction in each source database:
- ModelSEED: Malonyl-acyl-carrierprotein- + Saturated-Fatty-Acyl-ACPs = CO2 + ACP + 3-Oxoacyl-[acyl-carrier protein]

Names: 3-oxoacyl-[acyl-carrier protein] synthase; 3-OXOACYL-ACP-SYNTH-RXN.c; 3-OXOACYL-ACP-SYNTH-RXN.m; 3-OXOACYL-ACP-SYNTH-RXN.e; beta-ketoacyl-[acyl-carrier-protein] synthase I
EC numbers: 2.3.1.41 (beta-ketoacyl-[acyl-carrier-protein] synthase I)
Source identifiers: ModelSEED rxn17770, ModelSEED rxn17771, ModelSEED rxn37966
MetaNetX MNXR174230
